Pathway figure: Metabolic pathway in goose GCs induced by overexpressed and knockdown SCD
Paper: Metabolomic Analysis of SCD during Goose Follicular Development: Implications for Lipid Metabolism. Xin Yuan, et al. Genes (Basel). 2020 Sep;11(9):1001. PMC7565484, F8

Caption: Potential metabolic pathway in goose GCs induced by overexpressed and knockdown SCD. Notes: “↑” and “↓” in red indicate metabolites which are upregulated in the overexpressed SCD group and are downregulated in the control group, respectively; “↑” and “↓” in blue indicate metabolites which are upregulated in the knockdown SCD group and downregulated in the control group. All MS/MS spectra of those important metabolites are shown in .
